Pathway figure: Systemic complement in metabolism
Paper: Keeping It All Going—Complement Meets Metabolism. Martin Kolev, et al. Front Immunol. 2017;8:1. PMC5241319, Figure 3
Text mining of the figure suggests these Homo sapiens genes: TG, C3, C5, C4B, C1S, C5AR2

Caption: The role of systemic complement in metabolism. Metabolically active proteins can activate systemic complement in the absence of infection. For example, adiponectin activates directly C1q, which results in the generation of C3a and C5a fragments via classical pathway activation. The anaphylatoxins are further processed by carboxypeptidase N (CPN) to C3a-desArg and C5a-desArg, which then impact on triglyceride (TG) clearance, increase insulin resistance, and alter adiposity by affecting signaling through the three anaphylatoxin receptors C3aR, C5aR1, and C5aR2 in several cell types such as adipocytes and pancreatic β-cells via diffusion into respective tissues. Importantly, although not yet formally proven, locally generated and activated complement also likely affects adipocytes activity as these cells are a major source of Factor D and can also synthesize and secrete other complement proteins such as Factor B, C3, and C5. These proteins, when secreted, form extracellular C3 and C5 convertases and generate locally C3a and C5a fragments, which engage their respective receptors and trigger AKT and NF-κB signaling that contributes to adipocyte development and activity.
